Pathway figure: nNOS-mediated S-nitrosylation of TCOF1 regulates KRAS proteostasis to suppress hepatoblastoma progression
Paper: nNOS-mediated S-nitrosylation of TCOF1 regulates KRAS proteostasis to suppress hepatoblastoma progression. Meng Wang, et al. Redox Biol. 2025 Nov;87(NA). PMC12552980, F9
Candidate Homo sapiens genes, from OCR of the figure and alias matching: TCOF1, KRAS, BRAF

Caption: The pathway diagram illustrates nNOS-mediated S-nitrosylation of TCOF1 regulating KRAS proteostasis to suppress HB progression
